SLC15A4:TASL-dependent IRF5 activation

Organism: Homo sapiens
Source: Reactome R-HSA-9860276; GO: regulation of toll-like receptor signaling pathway (GO:0034121)

This Reactome module describes the Toll-like receptor 7 (TLR7), TLR8, or TLR9 – induced activation of interferon regulatory factor 5 (IRF5) via the SLC15A4:TASL axis.
Solute carrier family 15, member 4 (SLC15A4, also known as PHT1) is a proton-coupled L-histidine/oligopeptide transporter. In addition to its function as a transporter, SLC15A4 regulates TLR7-9 signaling pathways in late endosomes/lysosomes (Heinz LX. et al., 2020; Kobayashi T et al., 2021). SLC15A4 acts as a signaling scaffold, recruiting the protein TLR adaptor interacting with SLC15A4 on the lysosome (TASL) to the cytosolic surface of endolysosomes (Heinz LX. et al., 2020; Custodio TF et al., 2023; Chen X et al., 2023). Upon activation of endosomal TLR signaling, TASL undergoes phosphorylation and recruits IRF5 to its pLxIS motif (Heinz LX. et al., 2020). The SLC15A4:TASL complex facilitates IRF5 phosphorylation by IKBKB (IKKβ) and subsequent IRF5 homodimerization downstream of TLR7-TLR9 (Heinz LX. et al., 2020; Zhang H et al., 2023; Chen X et al., 2023; Boeszoermeny A et al., 2023). Once activated, IRF5 translocates to the nucleus to induce the transcription of genes encoding type I interferons (IFNs) and pro-inflammatory cytokines. Hyperactivation of the SLC15A4:TASL:IRF5 pathway, often caused by the detection of endogenous nucleic acids, leads to increased production of type I IFNs and is associated with pathogenesis of inflammatory diseases such as systemic lupus erythematosus (SLE) (Odhams CA et al., 2019; Heinz LX. et al., 2020; Kobayashi T et al., 2021).
Evidence (PubMed): 37863913, 37709742, 33560415, 37527038, 32433612, 37863876, 31092820

Part of: Toll Like Receptor 7/8 (TLR7/8) Cascade; Toll Like Receptor 9 (TLR9) Cascade

Steps in order:

Step 1. SLC15A4 binds TASL
Equation: 2 TASL [cytosol] + SLC15A4 dimer [endolysosome membrane] → 2 SLC15A4:TASL [endolysosome membrane]
Solute carrier family 15 member 4 protein (SLC15A4, also known as PHT1) and TLR adaptor interacting with SLC15A4 on the lysosome (TASL) control the activation of the key transcription factor IRF5 in response to activation of endosomal Toll-like receptors (TLR7, TLR8, and TLR9) (Heinz L et al., 2020; Zhang H et al., 2023). TASL is recruited to SLC15A4, located on the endolysosomal membrane (Heinz L et al., 2020; Zhang H et al., 2023; Chen X et al., 2023; Boeszoermeny A et al., 2023). Structural studies using cryo-electron microscopy (cryo-EM) reveal that formation of the human SLC15A4:TASL complex involves transition of SLC15A4 from the endolysosomal lumen-exposed outward-facing apo state to an inward-facing state in which the negatively-charged binding pocket of SLC15A4 facilitates the insertion of the N-terminal helix of TASL (Chen X et al., 2023; Boeszoermeny A et al., 2023). Mutagenesis analysis further confirms that the N-terminus of TASL interacts with SLC15A4 (Heinz L et al., 2020; Zhang H et al., 2023; Boeszoermeny A et al., 2023; Chen X et al., 2023). Similar findings have been reported for chicken SLC15A4 and TASL (Custodio TF et al., 2023). The formation of SLC15A4:TASL complex is required for endosomal TLR-induced IRF5 activation, and subsequent translocation of activated IRF5 to the nucleus (Heinz L et al., 2020; Zhang H et al., 2023; Chen X et al., 2023; Boeszoermeny A et al., 2023). Disruption of the SLC15A4:TASL complex abolishes TLR-induced IRF5 activation (Heinz L. et al., 2020; Zhang H et al., 2023; Chen X et al., 2023; Boeszoermeny A et al., 2023).
Where:
  SLC15A4 dimer = complex of 2 SLC15A4
  SLC15A4:TASL = complex of TASL, SLC15A4
Evidence (PubMed): 37863913, 37709742, 37527038, 32433612, 37863876
Next: step 2

Step 2. TASL is phosphorylated
Equation: SLC15A4:TASL [endolysosome membrane] + ATP [cytosol] → ADP [cytosol] + SLC15A4:p-S294-TASL [endolysosome membrane]
Solute carrier family 15 member 4 protein (SLC15A4) and TLR adaptor interacting with SLC15A4 on the lysosome (TASL) control the activation of the key transcription factor IRF5 in response to endosomal Toll-like receptors (TLR7, TLR8, and TLR9) stimulation (Heinz L. et al., 2020). TASL is recruited to SLC15A4, located on the endolysosomal membrane (Heinz L. et al., 2020; Zhang H et al., 2023; Chen X et al., 2023; Boeszoermeny A et al., 2023). Activation of TASL likely involves phosphorylation at S294 as evidenced by a phosphomimetic S294D mutant (Heinz L. et al., 2020). While the precise kinase(s) phosphorylating TASL are yet to be fully elucidated, co-expression of TASL with TBK1, IKKε (IKBKE), or IKBKB kinases in human embryonic kidney 293 (HEK293) cells as well as knockout studies in human leukemia monocytic THP1 cells suggest involvement of IKBKB (IKKβ) (Heinz L. et al., 2020). SLC15A4-bound TASL recruits the transcription factor IRF5 leading to IRF5 phosphorylation and activation.
This Reactome events shows phosphorylation of TASL at S294.
Where:
  SLC15A4:p-S294-TASL = complex of p-S294-TASL, SLC15A4
  p-S294-TASL: with O-phospho-L-serine at 294
Evidence (PubMed): 37863913, 37527038, 32433612, 37863876
Next: step 3

Step 3. TASL recruits IRF5
Equation: IRF5 [cytosol] + SLC15A4:p-S294-TASL [endolysosome membrane] → SLC15A4:p-S-TASL:IRF5 [endolysosome membrane]
Following activation of endosomal Toll like receptors (TLR7, TLR8, and TLR9), the SLC15A4:TASL complex mediates the recruitment of interferon regulatory factor 5 (IRF5) to its pLxIS motif (Heinz LX. et al., 2020). The formation of SLC15A4:TASL complex facilities IRF5 phosphorylation and subsequent IRF5 homodimerization downstream of endosomal TLR7-9 (Heinz LX. et al., 2020; Zhang H et al., 2023; Chen X et al., 2023; Boeszoermeny A et al., 2023). Once activated, IRF5 translocates to the nucleus to induce the transcription of genes encoding type I interferons (IFNs) and pro-inflammatory cytokines.
Where:
  SLC15A4:p-S-TASL:IRF5 = complex of IRF5, SLC15A4:p-S294-TASL
Evidence (PubMed): 37863913, 37527038, 32433612, 37863876
Next: step 4

Step 4. Activated IKBKB phosphorylates IRF5
Equation: SLC15A4:p-S-TASL:IRF5 [endolysosome membrane] → p-S446-IRF5 [cytosol] + SLC15A4:p-S294-TASL [endolysosome membrane]
Enzyme or catalyst: p-S177,S181-IKKB:IKKA:NEMO [cytosol], protein serine/threonine kinase activity (active unit: p-S177,S181-IKBKB) (EC 2.7.11.-)
SLC15A4 acts as a signaling scaffold, recruiting the adapter TASL to the cytosolic surface of endolysosomes (Heinz LX. et al., 2020; Custodio TF et al., 2023; Zhang H et al., 2023; Chen X et al., 2023). Upon activation of endosomal Toll-like receptors (TLR7, TLR8, and TLR9), the pre-formed SLC15A4:TASL complex facilitates recruitment and phosphorylation of IRF5 (Heinz L. et al., 2020). Several studies have identified kinases involved in the phosphorylation of IRF5, including IKBKB (IKKβ), a catalytic subunit of the IkB kinase complex (CHUK:IKBKB:IKBKG), which is activated by various endogenous and exogenous stimuli, such as TLR ligands, cytokines and growth factors (Pauls E et al., 2012). The kinase activity of IKBKB (IKKβ) phosphorylates IRF5 at Ser446 (refers to the UniProtKB canonical sequence) in myeloid cells such as macrophages in response to TLR ligands (Lopez-Pelaez M et al., 2014; Ren J et al., 2014). IRAK4 and TAK1, two kinases that function upstream of IKBKB, control TLR-induced IKBKB (IKKβ) kinase activity and thus IRF5 activity in human monocytes (Cushing L et al., 2017; Bergstrøm B et al., 2015). The kinase activity of IKKα (CHUK) is believed to be dispensable for IRF5 activation (Lopez-Pelaez M et al., 2014; Ren J et al., 2014; Heinz LX. et al., 2020). IRF5 can also be phosphorylated by TBK1, IKBKE (IKKε) (Yang C et al., 2022; Ryzhakov G et al., 2021). Furthermore, LYN, a Src family tyrosine kinase that plays a major role in regulating signaling pathways within B-lymphocytes and myeloid cells, has been found to suppress the transcriptional activity of IRF5 in the TLR-MyD88 pathway (Ban T et al., 2016) via LYN-directed IRF5 degradation (Tawaratsumida K et al., 2022).
Phosphorylated IRF5 (p-S446-IRF5) then forms homodimers and translocates to the nucleus to stimulate production of type I interferons and pro-inflammatory cytokines.
Where:
  p-S446-IRF5: with O-phospho-L-serine at 446
  p-S177,S181-IKKB:IKKA:NEMO = complex of CHUK, p-S177,S181-IKBKB, IKBKG
  p-S177,S181-IKBKB: with O-phospho-L-serine at 177, O-phospho-L-serine at 181
Evidence (PubMed): 27521268, 34795257, 35857476, 25326418, 25326420, 32433612, 35701499, 28924041, 26085680
Follows, from another pathway: Activated TAK1 mediates phosphorylation of the IKK Complex (in SARS-CoV-2 activates/modulates innate and adaptive immune responses)
Next: step 5

Step 5. Dimerization of p-S446-IRF5
Equation: 2 p-S446-IRF5 → p-S446-IRF5 dimer
Location: cytosol
Phosphorylated IRF5 (p-S446-IRF5, refers to the UniProtKB canonical sequence) forms homodimers and translocates to the nucleus to stimulate production of type I interferons.
Where:
  p-S446-IRF5 dimer = complex of 2 p-S446-IRF5
Evidence (PubMed): 25326420, 18836453
Next: step 6

Step 6. p-S446-IRF5 dimer translocates to the nucleus
Equation: p-S446-IRF5 dimer [cytosol] → p-S446-IRF5 dimer [nucleoplasm]
Upon stimulation, the transcription factor IRF5 is activated by phosphorylation at Ser446 (refers to the UniProtKB canonical sequence) leading to homodimerization and translocation of the p-S446-IRF5 dimer to the nucleus.
Evidence (PubMed): 18836453

Participating genes (6): CHUK, IKBKB, IKBKG, IRF5, SLC15A4, TASL